Organism: Salmonella choleraesuis (strain SC-B67)

Member: TDP-N-acetylfucosamine:lipid II N-acetylfucosaminyltransferase, gene wecF (SCH_3832), UniProt Q57HS4, EC 2.4.1.325
  beta-D-ManNAcA-(1->4)-alpha-D-GlcNAc-di-trans,octa-cis-undecaprenyl diphosphate + dTDP-4-acetamido-4,6-dideoxy-alpha-D-galactose = alpha-D-FucNAc4-(1->4)-beta-D-ManNAcA-(1->4)-D-GlcNAc-undecaprenyl diphosphate + dTDP + H(+) [RHEA:28759]
  Location: Cell inner membrane; Peripheral membrane protein
  Evidence for the pathway: by sequence model
Member: UDP-N-acetyl-D-mannosaminuronic acid transferase, gene wecG (SCH_3834), UniProt Q57HS2, EC 2.4.1.180
  UDP-N-acetyl-alpha-D-mannosaminouronate + N-acetyl-alpha-D-glucosaminyl-di-trans,octa-cis-undecaprenyl diphosphate = beta-D-ManNAcA-(1->4)-alpha-D-GlcNAc-di-trans,octa-cis-undecaprenyl diphosphate + UDP + H(+) [RHEA:28366]
  Function: Catalyzes the synthesis of Und-PP-GlcNAc-ManNAcA (Lipid II), the second lipid-linked intermediate involved in enterobacterial common antigen (ECA) synthesis.
  Evidence for the pathway: by sequence model
Member: Probable ECA polymerase, gene wzyE (SCH_3833), UniProt Q57HS3
  Location: Cell inner membrane; Multi-pass membrane protein
  Function: Probably involved in the polymerization of enterobacterial common antigen (ECA) trisaccharide repeat units.
  Evidence for the pathway: by sequence model

Pathway: enterobacterial common antigen biosynthesis (bacterial outer membrane biogenesis) in Salmonella choleraesuis (strain SC-B67).
